Target: EIF6
Organism: Homo sapiens
Identifier: P56537
Protein name: Eukaryotic translation initiation factor 6

Regulation collected from pathway and interaction resources:
- RACK1 (Small ribosomal subunit protein RACK1) acts on EIF6 [HPRD, Lit-BM-17, REACH, SPIKE; PMID 14654845, 34016142, 16189514]
- GSK3B (Glycogen synthase kinase-3 beta) acts on EIF6 [PhosphoSite; PMID 14654845, 21665150]
- PRKCB (Protein kinase C beta type) inhibits EIF6 [HPRD, HPRD-phos, PhosphoPoint, PhosphoSite, SIGNOR, SPIKE, iPTMnet; PMID 14654845, 16189514]
- CSNK1A1 (Casein kinase I isoform alpha) acts on EIF6 [HPRD, PhosphoSite, iPTMnet; PMID 21084295]
- PRKCA (Protein kinase C alpha type) acts on EIF6 [BEL-Large-Corpus, HPRD, PhosphoNetworks, PhosphoSite, SIGNOR, iPTMnet, phosphoELM; PMID 14654845]
- STAT3 (Signal transducer and activator of transcription 3) induces transcription of EIF6 [HTRI, HTRIdb, DoRothEA confidence D; PMID 15451439]
- Phosphorylation at Ser174 by CSNK1A1 [PhosphoSite]
- Phosphorylation at Ser175 by CSNK1A1 [HPRD, PhosphoSite]
- Phosphorylation at Thr215 by PRKCB [HPRD, KEA; PMID 14654845]
- Phosphorylation at Ser216 by PRKCA [KEA; PMID 14654845]
- Phosphorylation at Thr231 by GSK3B [PhosphoSite]
- Phosphorylation at Thr234 by PRKCB [HPRD, KEA, PhosphoSite; PMID 14654845]
- Phosphorylation at Ser235 by PRKCA [BEL-Large-Corpus, HPRD, KEA, PhosphoSite, SIGNOR, phosphoELM; PMID 14654845]; PRKCB [PhosphoSite, SIGNOR; PMID 14654845]; GSK3B [PhosphoSite]
- Phosphorylation at Ser239 by GSK3B [PhosphoSite]
- Phosphorylation at Ser243 by GSK3B [PhosphoSite]
- Binding partners, no direction known: ABCF1 [HPRD, SPIKE; PMID 16169070]; ACAP3 [HPRD, SPIKE; PMID 16169070]; ACTG1 [HPRD, SPIKE; PMID 16169070]; AKT1S1 [HPRD, SPIKE; PMID 16169070]; ALDH2 [HPRD, SPIKE; PMID 16169070]; BCCIP [HINT, SPIKE; PMID 17353931, 33961781]; CEP126 [HPRD, SPIKE; PMID 16169070]; CRELD1 [HPRD, SPIKE; PMID 16169070]; ENOX1 [HPRD, SPIKE; PMID 16169070]; FUNDC2 [HPRD, SPIKE; PMID 16169070]; GIT1 [HPRD, SPIKE; PMID 16169070]; GTPBP4 [HINT, SPIKE; PMID 17353931, 32669547, 37410842, 37491604, 17145710]; HIP1 [HPRD, SPIKE; PMID 16169070]; HPF1 [HPRD, SPIKE; PMID 16169070]; ITGB4 [Cui2007, HPRD, Lit-BM-17, NetPath, SPIKE, Wang; PMID 9374518, 16713569]; LRIF1 [HPRD, SPIKE; PMID 16169070]; MRPS31 [HPRD, SPIKE; PMID 16169070]; OFD1 [HPRD, SPIKE; PMID 16169070]; OS9 [HPRD, SPIKE; PMID 16169070]; PDHA1 [HPRD, SPIKE; PMID 16169070]; POLA2 [HPRD, SPIKE; PMID 16169070]; PSME1 [HPRD, SPIKE; PMID 16169070]; SEPTIN3 [HPRD, SPIKE; PMID 16169070]; UPF3B [HPRD, SPIKE; PMID 16169070]; USP33 [HPRD, SPIKE; PMID 16169070]; WFS1 [HPRD, SPIKE; PMID 16169070]; XRN2 [HPRD, SPIKE; PMID 15231747, 16189514]

Intercellular roles and location: intracellular
NetPath pathways: Alpha6 Beta4 Integrin; Tumor necrosis factor (TNF) alpha